Organism: Pseudomonas aeruginosa PAO1
Location: Cytoplasmic
Specific function: ATP binding, catalytic activity, transferase activity, transferring phosphorus-containing groups, protein serine/threonine kinase activity

## Gene Ontology
Function: ATP binding; catalytic activity; transferase activity, transferring phosphorus-containing groups; protein serine/threonine kinase activity

Protein: conserved hypothetical protein (PA4780)